Pathway: selenocysteinyl-tRNA(Sec) biosynthesis
Organism: Pseudomonas fluorescens (strain Pf0-1)

Class: Aminoacyl-tRNA biosynthesis

Sub-pathway: L-seryl-tRNA(Sec) from L-serine and tRNA(Sec)
Step 1 of 1: Serine--tRNA ligase, gene serS (Pfl01_3582), UniProt Q3KA84, EC 6.1.1.11
  tRNA(Ser) + L-serine + ATP = L-seryl-tRNA(Ser) + AMP + diphosphate + H(+) [RHEA:12292]
  tRNA(Sec) + L-serine + ATP = L-seryl-tRNA(Sec) + AMP + diphosphate + H(+) [RHEA:42580]
  Location: Cytoplasm
  Evidence for the pathway: by sequence model
